Metabolic pathway and mechanism of action of Clopidogrel
Newly Developed Prodrugs and Prodrugs in Development; an Insight of the Recent Years. Anas Najjar, et al. Molecules. 2020 Feb;25(4):884. PMC7070911, S1

Text mining of the figure suggests these Homo sapiens genes: CYP2C19, CYP2B6, P2RY12
